Acetylglucosamine
Bos taurus, Comparative Toxicogenomics Database, MeSH D000117

Interactions in context:
- GUSB protein results in increased hydrolysis of Acetylglucosamine (PMID 14701853)
